MNXR171996: reaction in the MetaNetX namespace

Reaction: dynorphin A-(1-13) (MNXM1094937) + H2O (WATER) = dynorphin A-(1-12) (MNXM1094939) + L-lysine (MNXM1364268)
Mass and charge balanced.

The same reaction in each source database:
- Rhea 63556: dynorphin A-(1-13) + H2O = dynorphin A-(1-12) + L-lysine
